NEK3: pathway-derived functional interactions
Reactome functional interaction network. Organism: Homo sapiens.

- NEK3 is acted on by [expression control] CCNT2.